Pno1: innate immunity interactions
Curated in InnateDB. Organism: Mus musculus.

- Stat4 interacts with Pno1 (transcriptional regulation; Pno1 dna). chromatin immunoprecipitation array, CD4-positive helper T cell, PMID 19710469